# Maduramicin (USAN/INN)
KEGG drug D04830

[Properties]
Formula: C47H80O17. NH3
Exact mass: 933.5661
Mol weight: 934.16

[Efficacy]
Coccidiostat

[Comment]
ionophore

[Cross-references]
CAS: 84878-61-5
PubChem: 47206616
LigandBox: D04830
NIKKAJI: J2.125.010D
